UDP-glucuronic acid oxidase (UDP-4-keto-hexauronic acid decarboxylating)
Rhea reaction RHEA:24702

Enzyme classification: EC 1.1.1.305, UDP-glucuronic acid oxidase (UDP-4-keto-hexauronic acid decarboxylating)
Equation: UDP-alpha-D-glucuronate + NAD(+) = UDP-beta-L-threo-pentopyranos-4-ulose + CO2 + NADH
Left side:
- UDP-alpha-D-glucuronate [UDP-α-D-glucuronate(3−)]: CHEBI:58052; formula C15H19N2O18P2, charge -3; SMILES O=C([O-])[C@H]1O[C@H](OP(=O)([O-])OP(=O)([O-])OC[C@H]2O[C@@H](n3ccc(=O)[nH]c3=O)[C@H](O)[C@@H]2O)[C@H](O)[C@@H](O)[C@@H]1O
- NAD(+) [NAD(1−)]: CHEBI:57540; formula C21H26N7O14P2, charge -1; SMILES NC(=O)c1ccc[n+]([C@@H]2O[C@H](COP(=O)([O-])OP(=O)([O-])OC[C@H]3O[C@@H](n4cnc5c(N)ncnc54)[C@H](O)[C@@H]3O)[C@@H](O)[C@H]2O)c1
Right side:
- UDP-beta-L-threo-pentopyranos-4-ulose [UDP-β-L-threo-pentopyranos-4-ulose(2−)]: CHEBI:58710; formula C14H18N2O16P2, charge -2; SMILES O=C1CO[C@H](OP(=O)([O-])OP(=O)([O-])OC[C@H]2O[C@@H](n3ccc(=O)[nH]c3=O)[C@H](O)[C@@H]2O)[C@H](O)[C@H]1O
- CO2 [carbon dioxide]: CHEBI:16526; formula CO2, charge 0; SMILES O=C=O
- NADH [NADH(2−)]: CHEBI:57945; formula C21H27N7O14P2, charge -2; SMILES NC(=O)C1=CN([C@@H]2O[C@H](COP(=O)([O-])OP(=O)([O-])OC[C@H]3O[C@@H](n4cnc5c(N)ncnc54)[C@H](O)[C@@H]3O)[C@@H](O)[C@H]2O)C=CC1
Reaction SMILES (left to right): O=C1C=CN([C@@H]2O[C@H](COP(=O)([O-])OP(=O)([O-])O[C@H]3O[C@H](C(=O)[O-])[C@@H](O)[C@H](O)[C@H]3O)[C@@H](O)[C@H]2O)C(=O)N1.NC(=O)C1=CC=C[N+]([C@@H]2O[C@H](COP(=O)([O-])OP(=O)([O-])OC[C@H]3O[C@@H](N4C=NC5=C4N=CN=C5N)[C@H](O)[C@@H]3O)[C@@H](O)[C@H]2O)=C1>>O=C1C=CN([C@@H]2O[C@H](COP(=O)([O-])OP(=O)([O-])O[C@H]3OCC(=O)[C@H](O)[C@H]3O)[C@@H](O)[C@H]2O)C(=O)N1.O=C=O.NC(=O)C1=CN([C@@H]2O[C@H](COP(=O)([O-])OP(=O)([O-])OC[C@H]3O[C@@H](N4C=NC5=C4N=CN=C5N)[C@H](O)[C@@H]3O)[C@@H](O)[C@H]2O)C=CC1
Status: approved, chemically balanced.
Gene Ontology function: GO:0099618 UDP-glucuronate dehydrogenase activity
Cross-references: EcoCyc RXN0-1861; MetaCyc RXN0-1861; KEGG R07658

Enzymes curated in Swiss-Prot (75 proteins, 75 organisms):
- Escherichia coli (strain K12): arnA, Bifunctional polymyxin resistance protein ArnA (P77398; physiological direction left-to-right; experimental; PMID:15491143)
- Aeromonas hydrophila subsp. hydrophila (strain ATCC 7966 / DSM 30187 / BCRC 13018 / CCUG 14551 / JCM 1027 / KCTC 2358 / NCIMB 9240 / NCTC 8049): arnA, Bifunctional polymyxin resistance protein ArnA (A0KGY6; by sequence model)
- Aeromonas salmonicida (strain A449): arnA, Bifunctional polymyxin resistance protein ArnA (A4SQW9; by sequence model)
- Enterobacter sp. (strain 638): arnA, Bifunctional polymyxin resistance protein ArnA (A4WAM3; by sequence model)
- Erwinia tasmaniensis (strain DSM 17950 / CFBP 7177 / CIP 109463 / NCPPB 4357 / Et1/99): arnA, Bifunctional polymyxin resistance protein ArnA (B2VBI9; by sequence model)
- Escherichia coli (strain 55989 / EAEC): arnA, Bifunctional polymyxin resistance protein ArnA (B7LAS0; by sequence model)
- Escherichia coli (strain ATCC 8739 / DSM 1576 / NBRC 3972 / NCIMB 8545 / WDCM 00012 / Crooks): arnA, Bifunctional polymyxin resistance protein ArnA (B1IXT2; by sequence model)
- Escherichia coli (strain K12 / DH10B): arnA, Bifunctional polymyxin resistance protein ArnA (B1X8W8; by sequence model)
- Escherichia coli (strain K12 / MC4100 / BW2952): arnA, Bifunctional polymyxin resistance protein ArnA (C4ZU97; by sequence model)
- Escherichia coli (strain SE11): arnA, Bifunctional polymyxin resistance protein ArnA (B6I7J8; by sequence model)
- Escherichia coli (strain SMS-3-5 / SECEC): arnA, Bifunctional polymyxin resistance protein ArnA (B1LLK9; by sequence model)
- Escherichia coli (strain UTI89 / UPEC): arnA, Bifunctional polymyxin resistance protein ArnA (Q1R9G0; by sequence model)
- Escherichia coli O127:H6 (strain E2348/69 / EPEC): arnA, Bifunctional polymyxin resistance protein ArnA (B7UFR7; by sequence model)
- Escherichia coli O139:H28 (strain E24377A / ETEC): arnA, Bifunctional polymyxin resistance protein ArnA (A7ZP73; by sequence model)
- Escherichia coli O157:H7: arnA, Bifunctional polymyxin resistance protein ArnA (Q8XDZ3; by sequence model)
- Escherichia coli O157:H7 (strain EC4115 / EHEC): arnA, Bifunctional polymyxin resistance protein ArnA (B5YXP8; by sequence model)
- Escherichia coli O17:K52:H18 (strain UMN026 / ExPEC): arnA, Bifunctional polymyxin resistance protein ArnA (B7N5M0; by sequence model)
- Escherichia coli O1:K1 / APEC: arnA, Bifunctional polymyxin resistance protein ArnA (A1ADA7; by sequence model)
- Escherichia coli O45:K1 (strain S88 / ExPEC): arnA, Bifunctional polymyxin resistance protein ArnA (B7MG22; by sequence model)
- Escherichia coli O6:H1 (strain CFT073 / ATCC 700928 / UPEC): arnA, Bifunctional polymyxin resistance protein ArnA (Q8FFM1; by sequence model)
- Escherichia coli O6:K15:H31 (strain 536 / UPEC): arnA, Bifunctional polymyxin resistance protein ArnA (Q0TFI7; by sequence model)
- Escherichia coli O7:K1 (strain IAI39 / ExPEC): arnA, Bifunctional polymyxin resistance protein ArnA (B7NNT4; by sequence model)
- Escherichia coli O8 (strain IAI1): arnA, Bifunctional polymyxin resistance protein ArnA (B7M5T7; by sequence model)
- Escherichia coli O81 (strain ED1a): arnA, Bifunctional polymyxin resistance protein ArnA (B7MXT6; by sequence model)
- Escherichia coli O9:H4 (strain HS): arnA, Bifunctional polymyxin resistance protein ArnA (A8A2C2; by sequence model)
- Escherichia fergusonii (strain ATCC 35469 / DSM 13698 / CCUG 18766 / IAM 14443 / JCM 21226 / LMG 7866 / NBRC 102419 / NCTC 12128 / CDC 0568-73): arnA, Bifunctional polymyxin resistance protein ArnA (B7LM76; by sequence model)
- Klebsiella pneumoniae subsp. pneumoniae (strain ATCC 700721 / MGH 78578): arnA, Bifunctional polymyxin resistance protein ArnA (A6TF98; by sequence model)
- Klebsiella variicola (strain 342) (Klebsiella pneumoniae): arnA, Bifunctional polymyxin resistance protein ArnA (B5XTK9; by sequence model)
- Pectobacterium atrosepticum (strain SCRI 1043 / ATCC BAA-672) (Erwinia carotovora subsp. atroseptica): arnA, Bifunctional polymyxin resistance protein ArnA (Q6D2F1; by sequence model)
- Pectobacterium carotovorum subsp. carotovorum (strain PC1): arnA, Bifunctional polymyxin resistance protein ArnA (C6DAW5; by sequence model)
- Photorhabdus laumondii subsp. laumondii (strain DSM 15139 / CIP 105565 / TT01) (Photorhabdus luminescens subsp. laumondii): arnA, Bifunctional polymyxin resistance protein ArnA (Q7N3Q7; by sequence model)
- Proteus mirabilis (strain HI4320): arnA, Bifunctional polymyxin resistance protein ArnA (B4ETL7; by sequence model)
- Pseudomonas aeruginosa (strain ATCC 15692 / DSM 22644 / CIP 104116 / JCM 14847 / LMG 12228 / 1C / PRS 101 / PAO1): arnA, Bifunctional polymyxin resistance protein ArnA (Q9HY63; by sequence model)
- Pseudomonas aeruginosa (strain LESB58): arnA, Bifunctional polymyxin resistance protein ArnA (B7VBN2; by sequence model)
- Pseudomonas aeruginosa (strain UCBPP-PA14): arnA, Bifunctional polymyxin resistance protein ArnA (Q02R25; by sequence model)
- Pseudomonas fluorescens (strain ATCC BAA-477 / NRRL B-23932 / Pf-5): arnA, Bifunctional polymyxin resistance protein ArnA (Q4KC82; by sequence model)
- Pseudomonas fluorescens (strain Pf0-1): arnA, Bifunctional polymyxin resistance protein ArnA (Q3KCC1; by sequence model)
- Pseudomonas fluorescens (strain SBW25): arnA, Bifunctional polymyxin resistance protein ArnA (C3KAD2; by sequence model)
- Pseudomonas paraeruginosa (strain DSM 24068 / PA7) (Pseudomonas aeruginosa (strain PA7)): arnA, Bifunctional polymyxin resistance protein ArnA (A6V1P0; by sequence model)
- Pseudomonas savastanoi pv. phaseolicola (strain 1448A / Race 6) (Pseudomonas syringae pv. phaseolicola (strain 1448A / Race 6)): arnA, Bifunctional polymyxin resistance protein ArnA (Q48HZ1; by sequence model)
- Pseudomonas syringae pv. syringae (strain B728a): arnA, Bifunctional polymyxin resistance protein ArnA (Q4ZSZ2; by sequence model)
- Salmonella agona (strain SL483): arnA, Bifunctional polymyxin resistance protein ArnA (B5EZH8; by sequence model)
- Salmonella choleraesuis (strain SC-B67): arnA, Bifunctional polymyxin resistance protein ArnA (P0C0R6; by sequence model)
- Salmonella dublin (strain CT_02021853): arnA, Bifunctional polymyxin resistance protein ArnA (B5FNT9; by sequence model)
- Salmonella enteritidis PT4 (strain P125109): arnA, Bifunctional polymyxin resistance protein ArnA (B5R272; by sequence model)
- Salmonella gallinarum (strain 287/91 / NCTC 13346): arnA, Bifunctional polymyxin resistance protein ArnA (B5RCC4; by sequence model)
- Salmonella heidelberg (strain SL476): arnA, Bifunctional polymyxin resistance protein ArnA (B4TBG6; by sequence model)
- Salmonella newport (strain SL254): arnA, Bifunctional polymyxin resistance protein ArnA (B4SYX1; by sequence model)
- Salmonella paratyphi A (strain AKU_12601): arnA, Bifunctional polymyxin resistance protein ArnA (B5BCP6; by sequence model)
- Salmonella paratyphi A (strain ATCC 9150 / SARB42): arnA, Bifunctional polymyxin resistance protein ArnA (Q5PNA6; by sequence model)
- Salmonella paratyphi B (strain ATCC BAA-1250 / SPB7): arnA, Bifunctional polymyxin resistance protein ArnA (A9N5B2; by sequence model)
- Salmonella paratyphi C (strain RKS4594): arnA, Bifunctional polymyxin resistance protein ArnA (C0Q069; by sequence model)
- Salmonella schwarzengrund (strain CVM19633): arnA, Bifunctional polymyxin resistance protein ArnA (B4TPI2; by sequence model)
- Salmonella typhi: arnA, Bifunctional polymyxin resistance protein ArnA (Q8Z540; by sequence model)
- Salmonella typhimurium (strain LT2 / SGSC1412 / ATCC 700720): arnA, Bifunctional polymyxin resistance protein ArnA (O52325)
- Serratia proteamaculans (strain 568): arnA, Bifunctional polymyxin resistance protein ArnA (A8GDR7; by sequence model)
- Shewanella sediminis (strain HAW-EB3): arnA, Bifunctional polymyxin resistance protein ArnA (A8FRR2; by sequence model)
- Shigella boydii serotype 18 (strain CDC 3083-94 / BS512): arnA, Putative bifunctional polymyxin resistance protein ArnA (B2TW38)
- Shigella boydii serotype 4 (strain Sb227): arnA, Bifunctional polymyxin resistance protein ArnA (Q31YK2; by sequence model)
- Shigella dysenteriae serotype 1 (strain Sd197): arnA, Bifunctional polymyxin resistance protein ArnA (Q32DT3; by sequence model)
- Shigella flexneri: arnA, Bifunctional polymyxin resistance protein ArnA (Q83QT8; by sequence model)
- Shigella flexneri serotype 5b (strain 8401): arnA, Bifunctional polymyxin resistance protein ArnA (Q0T2M8; by sequence model)
- Shigella sonnei (strain Ss046): arnA, Bifunctional polymyxin resistance protein ArnA (Q3YZV1; by sequence model)
- Sodalis glossinidius (strain morsitans): arnA, Bifunctional polymyxin resistance protein ArnA (Q2NRV7; by sequence model)
- Wigglesworthia glossinidia brevipalpis: arnA, Bifunctional polymyxin resistance protein ArnA (Q8D341; by sequence model)
- Yersinia enterocolitica serotype O:8 / biotype 1B (strain NCTC 13174 / 8081): arnA, Bifunctional polymyxin resistance protein ArnA (A1JPN5; by sequence model)
- Yersinia pestis: arnA, Bifunctional polymyxin resistance protein ArnA (Q8ZDX8; by sequence model)
- Yersinia pestis (strain Pestoides F): arnA, Bifunctional polymyxin resistance protein ArnA (A4TIM4; by sequence model)
- Yersinia pestis bv. Antiqua (strain Angola): arnA, Bifunctional polymyxin resistance protein ArnA (A9R093; by sequence model)
- Yersinia pestis bv. Antiqua (strain Antiqua): arnA, Bifunctional polymyxin resistance protein ArnA (Q1C742; by sequence model)
- Yersinia pestis bv. Antiqua (strain Nepal516): arnA, Bifunctional polymyxin resistance protein ArnA (Q1CIH7; by sequence model)
- Yersinia pseudotuberculosis serotype I (strain IP32953): arnA, Bifunctional polymyxin resistance protein ArnA (Q93PD8; by sequence model)
- Yersinia pseudotuberculosis serotype IB (strain PB1/+): arnA, Bifunctional polymyxin resistance protein ArnA (B2K5L3; by sequence model)
- Yersinia pseudotuberculosis serotype O:1b (strain IP 31758): arnA, Bifunctional polymyxin resistance protein ArnA (A7FHH4; by sequence model)
- Yersinia pseudotuberculosis serotype O:3 (strain YPIII): arnA, Bifunctional polymyxin resistance protein ArnA (B1JJ30; by sequence model)

Literature: PMID:15491143, PMID:15809294, PMID:20118241, PMID:11706007
